Regulon: MetR regulon
Organism: Thiobacillus denitrificans
Source: RegPrecise 3
Regulator type: Transcription factor
Regulation mode: repressor (activator)
Size: 2 genes in 2 operons
Method: comparative genomics reconstruction; positions are relative to the first gene's start codon
Biological process: Methionine biosynthesis
Effector: Homocysteine
Regulator family: LysR
Regulator locus tag: Tbd_2285
Regulog: MetR - Various betaproteobacteria

Regulated operons:
Operon metE
  Site: ATGAGTGTTATTCAT at -98 (score 5.2)
  metE (Tbd_2286): 5-methyltetrahydropteroyltriglutamate--homocysteine methyltransferase (EC 2.1.1.14)
Operon metR
  Site: ATGAATAACACTCAT at -23 (score 5.2)
  metR (Tbd_2285): Homocysteine-responsive transcriptional regulator of methionine metabolism, LysR family
